Organism: Helicobacter pylori (strain P12)

Sub-pathway: protoheme from protoporphyrin-IX
Step 1 of 1: Ferrochelatase, gene hemH (HPP12_1045), UniProt B6JMR9, EC 4.98.1.1
  heme b + 2 H(+) = protoporphyrin IX + Fe(2+) [RHEA:22584]
  Location: Cytoplasm
  Function: Catalyzes the ferrous insertion into protoporphyrin IX.
  Evidence for the pathway: by sequence model

Pathway: protoheme biosynthesis (porphyrin-containing compound metabolism) in Helicobacter pylori (strain P12).
